Metabolic network based on metabolic pathways linked with the key metabolites in our data analysis
Integrated intracellular metabolic profiling and pathway analysis approaches reveal complex metabolic regulation by Clostridium acetobutylicum. Huanhuan Liu, et al. Microb Cell Fact. 2016;15:36. PMC4753663, F6

Metabolic network based on metabolic pathways linked with the key metabolites in our data analysis. Yellow box represents the key metabolites and the green box for the metabolic pathways. “+−”: VIPg > 1 & VIPb > 1 & Coeffg > 0 & Coeffb < 0; “**”: VIPg < 1 & VIPb < 1; “+*”: VIPg > 1 & VIPb < 1 & Coeffg > 0; “−*”: VIPg > 1 & VIPb < 1 & Coeffg < 0; “−+”: VIPg > 1 & VIPb > 1 & Coeffg < 0 & Coeffb > 0
